Complex: CRL4-DCAF4 E3 ubiquitin ligase complex, CUL4A variant
Organism: Homo sapiens
Complex Portal accession: CPX-2799
Also called: CRL4(DCAF4)
Assembly: Heterotetramer

E3 ubiquitin ligase which catalyzes the transfer of ubiquitin from an E2 enzyme to a substrate bound to a substrate receptor DCAF4. The complex is active in controlling cell proliferation, ubiquitinating and targetting the tumour suppressor ST7 (Q9NRC1) for degradation.

Properties: The cullin protein (CUL4A/B) acts as an assembly factor that provides a scaffold for assembly of a RING box-domain protein (RBX1), the adaptor protein (DDB1) and a substrate receptor known as a DCAFs (DDB1 and Cullin4-Associated Factor) recruited by DDB1 which in turn recognize specific substrate proteins for ubiquitination. DDB1 uses one of its three beta-propeller domains to anchor to the N-terminal region of CUL4 whilst the other two form an interwoven double-propeller U-shaped fold which provide a binding surface for DCAF proteins.

Gene Ontology: Cul4A-RING E3 ubiquitin ligase complex (GO:0031464); ubiquitin protein ligase activity (GO:0061630); ubiquitin binding (GO:0043130); cell population proliferation (GO:0008283)

Components:
RBX1 (E3 ubiquitin-protein ligase RBX1, UniProt P62877), 1 copy
CUL4A (Cullin-4A, UniProt Q13619), 1 copy
DDB1 (DNA damage-binding protein 1, UniProt Q16531), 1 copy
DCAF4 (DDB1- and CUL4-associated factor 4, UniProt Q8WV16), 1 copy

EC: 2.3.2.27
Reactome: R-HSA-976149
PDB structures: 3I8C
Evidence: biological system reconstruction evidence based on inference from background scientific knowledge used in manual assertion (ECO:0005547)
References: PMID 19966799, PMID 30945288